Enzyme: FUS3
Species: Saccharomyces cerevisiae
Database: iPTMnet
Note: the organism is that of the substrates

Substrates (phosphorylation sites) (7):
- ESF1 (pre-rRNA-processing protein ESF1): S86 (PhosphoGRID); PMID 17330950, 18407956, 19684113, 19779198, 19795423, 19823750, 20702584, 21126336, 21177495
- EDE1 (Ede1p): S1096 (PhosphoGRID); PMID 17330950, 17563356, 18407956, 19684113, 19779198, 19795423, 19823750, 20702584, 21177495
- RVS167 (amphiphysin): S299 (UniProt); S321 (UniProt); S379 (UniProt); PMID 12857883
- TEC1 (Tec1p): T273 (PhosphoGRID); T276 (PhosphoGRID); PMID 15620356, 15620357, 19897738
- STE4 (G protein subunit beta): S335 (PhosphoGRID); T320 (PhosphoGRID); PMID 9671029
- FUS2 (Fus2p): S100 (PhosphoGRID); S84 (PhosphoGRID); PMID 17330950, 19188495
- SST2 (GTPase-activating protein SST2): S539 (PhosphoGRID); PMID 10593933, 15924435
